Organism: Alcanivorax borkumensis (strain ATCC 700651 / DSM 11573 / NCIMB 13689 / SK2)

Member: Bifunctional protein GlmU, gene glmU (ABO_2724), UniProt Q0VKX6, EC 2.7.7.23, 2.3.1.157
  alpha-D-glucosamine 1-phosphate + acetyl-CoA = N-acetyl-alpha-D-glucosamine 1-phosphate + CoA + H(+) [RHEA:13725]
  N-acetyl-alpha-D-glucosamine 1-phosphate + UTP + H(+) = UDP-N-acetyl-alpha-D-glucosamine + diphosphate [RHEA:13509]
  Cofactors: Mg(2+)
  Location: Cytoplasm
  Function: Catalyzes the last two sequential reactions in the de novo biosynthetic pathway for UDP-N-acetylglucosamine (UDP-GlcNAc). The C-terminal domain catalyzes the transfer of acetyl group from acetyl coenzyme A to glucosamine-1-phosphate (GlcN-1-P) to produce N-acetylglucosamine-1-phosphate (GlcNAc-1-P), which is converted into UDP-GlcNAc by the transfer of uridine 5-monophosphate (from uridine 5-triphosphate), a reaction catalyzed by the N-terminal domain.
  Evidence for the pathway: by sequence model
Member: Lipid-A-disaccharide synthase, gene lpxB (ABO_1156), UniProt Q0VQE4, EC 2.4.1.182
  a lipid X + a UDP-2-N,3-O-bis[(3R)-3-hydroxyacyl]-alpha-D-glucosamine = a lipid A disaccharide + UDP + H(+) [RHEA:67828]
  Function: Condensation of UDP-2,3-diacylglucosamine and 2,3-diacylglucosamine-1-phosphate to form lipid A disaccharide, a precursor of lipid A, a phosphorylated glycolipid that anchors the lipopolysaccharide to the outer membrane of the cell.
  Evidence for the pathway: by sequence model
Member: UDP-3-O-acylglucosamine N-acyltransferase, gene lpxD (ABO_1153), UniProt Q0VQE7, EC 2.3.1.191
  a UDP-3-O-[(3R)-3-hydroxyacyl]-alpha-D-glucosamine + a (3R)-hydroxyacyl-[ACP] = a UDP-2-N,3-O-bis[(3R)-3-hydroxyacyl]-alpha-D-glucosamine + holo-[ACP] + H(+) [RHEA:53836]
  Evidence for the pathway: by sequence model

Pathway: LPS lipid A biosynthesis (bacterial outer membrane biogenesis) in Alcanivorax borkumensis (strain ATCC 700651 / DSM 11573 / NCIMB 13689 / SK2).
